MNXR184637: reaction in the MetaNetX namespace

Reaction: 6-oxocampestanol + Reduced flavin + O2 = cathasterone + Flavin + H2O
Not balanced or not checked.
Compounds:
- 6-oxocampestanol (MNXM38924; chebi:20747), C28H48O2, charge 0, SMILES CC(C)[C@H](C)CC[C@@H](C)[C@H]1CC[C@H]2[C@@H]3CC(=O)[C@H]4C[C@@H](O)CC[C@]4(C)[C@H]3CC[C@]12C
- Reduced flavin (MNXM728242; seedM:cpd21035), C12H11N4O2*, charge 0, SMILES [*]N1C2=CC(C)=C(C)C=C2NC2C(=O)NC(=O)N=C21
- O2 (MNXM735438; chebi:15379), O2, charge 0, SMILES O=O
- cathasterone (MNXM45839; chebi:23057), C28H48O3, charge 0, SMILES CC(C)[C@H](C)C[C@H](O)[C@@H](C)[C@H]1CC[C@H]2[C@@H]3CC(=O)[C@H]4C[C@@H](O)CC[C@]4(C)[C@H]3CC[C@]12C
- Flavin (MNXM729101; seedM:cpd11630), C12H9N4O2*, charge 0, SMILES [*]N1C2=CC(C)=C(C)C=C2N=C2C(=O)NC(=O)N=C21
- H2O (WATER; mnx:WATER), H2O, charge 0, SMILES [H]O[H]

The same reaction in each source database:
- ModelSEED rxn42484: O2 + 6-Oxocampestanol + Reduced flavin = H2O + H+ + Flavin + Cathasterone
